alpha-Tocopherol
organism not stated, Comparative Toxicogenomics Database, MeSH D024502

Interactions in context:
- alpha-Tocopherol inhibits the reaction [2,2'-azobis(2-amidinopropane) results in increased metabolism of APOB protein] (PMID 14670006)
- alpha-Tocopherol inhibits the reaction [Copper results in increased metabolism of APOB protein] (PMID 14670006)
- alpha-Tocopherol inhibits the reaction [1-hydroxyethyl radical results in decreased activity of CAT protein] (PMID 10600175)
- alpha-Tocopherol inhibits the reaction [TNF protein results in increased secretion of CCL2 protein] (PMID 10690939)
- alpha-Tocopherol inhibits the reaction [Rapeseed Oil results in increased expression of COL1A1 mRNA] (PMID 8119541)
- TTPA protein affects the export of alpha-Tocopherol (PMID 11752462)

Effects on cell and tissue processes:
- IFNG protein inhibits the reaction [alpha-Tocopherol results in increased apoptotic process], in Monocytes, Cell Line (PMID 11392499)
- alpha-Tocopherol affects the reaction [Diquat results in increased cell death], in Hepatocytes, Cells, Cultured, Microsomes (PMID 3505239)
- alpha-Tocopherol inhibits the reaction [Homocysteine results in increased cell population proliferation], in Muscle, Smooth, Vascular, Cell Line (PMID 17584638)
- alpha-Tocopherol analog results in decreased membrane lipid catabolic process, in Microsomes, Liver (PMID 2268364)
- alpha-Tocopherol analog results in decreased membrane lipid catabolic process, in Mitochondria, Liver (PMID 2268364)
- alpha-Tocopherol analog results in decreased membrane lipid catabolic process, in Brain, Synaptosomes (PMID 2268364)
- [alpha-Tocopherol co-treated with GPX4] results in decreased membrane lipid catabolic process (PMID 12566075, 14642406)
- alpha-Tocopherol inhibits the reaction [Aminolevulinic Acid results in increased membrane lipid catabolic process] (PMID 8373166)
- alpha-Tocopherol inhibits the reaction [cupric chloride results in increased membrane lipid catabolic process] (PMID 10190047)
- alpha-Tocopherol inhibits the reaction [Diquat results in increased membrane lipid catabolic process], in Hepatocytes, Cells, Cultured, Microsomes (PMID 3505239)
- alpha-Tocopherol results in decreased membrane lipid catabolic process, in Heart (PMID 1893178)
- alpha-Tocopherol results in increased membrane lipid catabolic process (PMID 8963727)
- [Copper Sulfate co-treated with alpha-Tocopherol] results in increased membrane lipid catabolic process (PMID 9409331)
- [Halothane co-treated with alpha-Tocopherol] results in decreased membrane lipid catabolic process (PMID 9026185)
- [alpha-Tocopherol co-treated with Copper] results in increased nucleic acid phosphodiester bond hydrolysis (PMID 9705746)
- alpha-Tocopherol results in decreased oxidative phosphorylation, in Cell Line, Tumor (PMID 24530478)
